# hicB regulon

Organism: Escherichia coli str. K-12 substr. MG1655
Source: Abasy Atlas

Repressed targets (2):
- hicA (b4532), toxin of the HicA-HicB toxin-antitoxin system: strong evidence
- hicB (b1438), antitoxin of the HicA-HicB toxin-antitoxin system: strong evidence

Regulator gene: b1438, antitoxin of the HicA-HicB toxin-antitoxin system/ DNA-binding transcriptional repressor HicB
